Cell cycle map: RB module
Atlas of Cancer Signalling Network. Organism: Homo sapiens.

RB module Two cycles appear in this module revealing two roles of RB as (1) a transcriptional repressor: HDAC1 is a marker of transcriptional repression and seems to require the chromatin remodeler SWI-SNF to form with DP1/E2F1/RB a repressor complex (PMID:15126619). The complex recruits both HP1-gamma and SUV39H1 and continues to prevent transcription (PMID:11484059); (2) a repressor of E2F1/DP1: RB binds to E2F1/DP1 and blocks its transcriptional activity. The affinity between E2F1/DP1 and RB is decreased through sequential phosphorylations by the Cyclin/CDK complexes. The first phosphorylations by CycC/CDK3 favours the passage from G0 to G1 phase, then CycD1/CDK4,6 modifies its conformation and frees HDAC1 (PMID:10778858) revealing a new site of phosphorylation targeted by CycE1/CDK2 (PMID:11420722; PMID:10773440). The phosphorylation by CycD1/CDK4,6 allows some genes to be transcribed (such as Cyclin E). When RB is hyperphosphorylated, the complex dissociates and E2F1/DP1 is freed from the inactive complex it was forming with RB protein. Later, RB is dephosphorylated by the phosphatase PP1 towards the end of M phase and able to repress E2Fs again (PMID:10773440).

Steps:
- SUV39H1 [nucleus] + pRB*/E2F1/DP1*/SWI/SNF/HDAC1 (pRB:E2F1:DP1:SWI/SNF:HDAC1) [nucleus] => SWI/SNF*/HDAC1/SUV39H1/ pRB*/E2F1/DP1 (SWI/SNF:HDAC1:SUV39H1:pRB:DP1:E2F1) [nucleus] (association; PMID 11533237, 11484059, 15126619, 11420729, 15838516)
- HP1gamma [nucleus] + SWI/SNF*/HDAC1/SUV39H1/ pRB*/E2F1/DP1 (SWI/SNF:HDAC1:SUV39H1:pRB:DP1:E2F1) [nucleus] => pRB*/E2F1/DP1*/SWI/SNF/ HDAC1/SUV39H1/HP1gamma (pRB:DP1:SWI/SNF:HDAC1:SUV39H1:HP1gamma:E2F1) [nucleus] (association; The recruitment of SUV39H1 allows that of HP1; PMID 11484059, 15126619, 11420729, 15838516)
- pRB*/E2F1/DP1*/SWI/SNF/ HDAC1/SUV39H1/HP1gamma (pRB:DP1:SWI/SNF:HDAC1:SUV39H1:HP1gamma:E2F1) [nucleus] => SUV39H1/ HP1gamma (SUV39H1:HP1gamma) [nucleus] + pRB*/E2F1/DP1*/SWI/SNF/HDAC1 (pRB:E2F1:DP1:SWI/SNF:HDAC1) [nucleus] (dissociation; Once the process of methylation has started, pRB is detached from the DNA. OR phosphorylation of RB destroy its binding with SUV39H1; PMID 15126619, 11533237)
- pRB*/E2F1/DP1*/SWI/SNF/HDAC1 (pRB:E2F1:DP1:SWI/SNF:HDAC1) [nucleus] => pRB*/E2F1/DP1*/SWI/SNF/HDAC1 (pRB {phosphorylated}:DP1:SWI/SNF:HDAC1:E2F1) [nucleus] (catalysed by cyclin C:CDK3 [nucleus]; Induce the G0 to G1 transition: phosphorylated pocket proteins stop repressing ribosomal RNA and tRNA gene expression.; PMID 15838516)
- pRB*/E2F1/DP1*/SWI/SNF/HDAC1 (pRB {phosphorylated}:DP1:SWI/SNF:HDAC1:E2F1) [nucleus] => HDAC1 [nucleus] + pRB*/E2F1/DP1*/SWI/SNF (pRB {phosphorylated}:DP1:SWI/SNF:E2F1) [nucleus] (dissociation; catalysed by cyclin D1*/CDK4/CDKN1B (cyclin D1:CDK4 {phosphorylated at Thr172}:p27Kip1) [nucleus], cyclin D1*/CDK6/CDKN1B (cyclin D1:CDK6 {phosphorylated at Thr}:p27Kip1) [nucleus], cyclin D1*/CDK4/CDKN1A (cyclin D1:CDK4:p21Cip) [nucleus], cyclin D1*/CDK6/CDKN1A (cyclin D1:CDK6:p21Cip) [nucleus]; Phosphorylation of pRB dissociation of HDAC1 (during the G1 to S transition); PMID 9315635, 10778858, 11520855, 7736585, 9425340, 9190208)
- pRB*/E2F1/DP1*/SWI/SNF (pRB {phosphorylated}:DP1:SWI/SNF:E2F1) [nucleus] => pRB*/E2F1/DP1 (pRB {phosphorylated}:DP1:E2F1) [nucleus] + SWI/SNF {phosphorylated} [nucleus] (uncertain step; catalysed by cyclin E1:CDK2 {phosphorylated at Thr160} [nucleus]; pRB phosphorylation Brg1 phosphorylation Brg1 (in the SWI/SNF complex) and pRB are phosphorylated, simultaneously with the complex dissociation. Phosphorylation of pRB Phosphorylation of Brg1 (SWI/SNF complex); PMID 9315635, 12006580, 11420722)
- pRB*/E2F1/DP1 (pRB {phosphorylated}:DP1:E2F1) [nucleus] => pRB {phosphorylated} [nucleus] + E2F1/DP1 (DP1:E2F1) [nucleus] (dissociation; PMID 8380224, 9315635, 10773440)
- pRB [nucleus] + E2F1/DP1 (DP1:E2F1) [nucleus] => pRB*/E2F1/DP1 (pRB:DP1:E2F1) [nucleus] (association)
- pRB*/E2F1/DP1 (pRB:DP1:E2F1) [nucleus] + HDAC1 [nucleus] + SWI/SNF [nucleus] => pRB*/E2F1/DP1*/SWI/SNF/HDAC1 (pRB:E2F1:DP1:SWI/SNF:HDAC1) [nucleus] (association; The recruitment of SWI/SNF seems to be necessary for the recrutement de HDAC1; PMID 15126619, 15838516, 11420729, 15105433)
- pRB {phosphorylated} [nucleus] => pRB [nucleus] (catalysed by PP1 (PP1C:PP1R) [nucleus]; PMID 8380224, 9315635, 10773440)

Genes: PPP1CA, PPP1CB, PPP1CC, RB1, TFDP1, E2F1, CCNE1, CCNE2, CDK2, CCND1, CCND2, CCND3, CDK6, CDK4, CDKN1B, ARID1A, HDAC1, SUV39H1, CBX3, CCNC, CDK3, CDKN1A, PPP1R1A, PPP1R1C, PPP1R2, PPP1R3D